4-nitrobenzaldehyde + NAD(+) + H2O = 4-nitrobenzoate + NADH + 2 H(+)
Rhea reaction RHEA:80363

Left side:
- 4-nitrobenzaldehyde: CHEBI:66926; formula C7H5NO3, charge 0; SMILES O=Cc1ccc([N+](=O)[O-])cc1
- NAD(+) [NAD(1−)]: CHEBI:57540; formula C21H26N7O14P2, charge -1; SMILES NC(=O)c1ccc[n+]([C@@H]2O[C@H](COP(=O)([O-])OP(=O)([O-])OC[C@H]3O[C@@H](n4cnc5c(N)ncnc54)[C@H](O)[C@@H]3O)[C@@H](O)[C@H]2O)c1
- H2O [water]: CHEBI:15377; formula H2O, charge 0; SMILES O
Right side:
- 4-nitrobenzoate: CHEBI:142863; formula C7H4NO4, charge -1; SMILES O=C([O-])c1ccc([N+](=O)[O-])cc1
- NADH [NADH(2−)]: CHEBI:57945; formula C21H27N7O14P2, charge -2; SMILES NC(=O)C1=CN([C@@H]2O[C@H](COP(=O)([O-])OP(=O)([O-])OC[C@H]3O[C@@H](n4cnc5c(N)ncnc54)[C@H](O)[C@@H]3O)[C@@H](O)[C@H]2O)C=CC1
- 2 x H(+) [hydron]: CHEBI:15378; formula H, charge 1; SMILES [H+]
Reaction SMILES (left to right): [H]C(=O)C1=CC=C([N+](=O)[O-])C=C1.NC(=O)C1=CC=C[N+]([C@@H]2O[C@H](COP(=O)([O-])OP(=O)([O-])OC[C@H]3O[C@@H](N4C=NC5=C4N=CN=C5N)[C@H](O)[C@@H]3O)[C@@H](O)[C@H]2O)=C1.[H]O[H]>>O=C([O-])C1=CC=C([N+](=O)[O-])C=C1.NC(=O)C1=CN([C@@H]2O[C@H](COP(=O)([O-])OP(=O)([O-])OC[C@H]3O[C@@H](N4C=NC5=C4N=CN=C5N)[C@H](O)[C@@H]3O)[C@@H](O)[C@H]2O)C=CC1.[H+].[H+]
Status: approved, chemically balanced.
Gene Ontology function: GO:0019108 aryl-aldehyde dehydrogenase (NAD+) activity
Cross-references: MetaCyc R363-RXN
Specific form of: an aromatic aldehyde + NAD(+) + H2O = an aromatic carboxylate + NADH + 2 H(+) (RHEA:11804)

Literature: PMID:9555884
